Reactions recorded in ECMDB (Escherichia coli K-12 MG1655)

Adenosine triphosphate + Sulfate <=> Pyrophosphate + Adenosine phosphosulfate (R00529; PMID 22102590)
Flavin Mononucleotide + Water <=> Riboflavin + Phosphate (R00548)
Adenosine triphosphate + Riboflavin <=> ADP + Flavin Mononucleotide (R00549)
2-Methyl-4-amino-5-hydroxymethylpyrimidine diphosphate + Water => 4-Amino-2-methyl-5-phosphomethylpyrimidine + Hydrogen ion + Phosphate (PMID 21988831)
L-Arginine <=> Agmatine + Carbon dioxide (R00566)
Cytidine triphosphate + Water <=> Uridine triphosphate + Ammonia (R00568)
Adenosine triphosphate + Uridine triphosphate + Ammonia <=> ADP + Phosphate + Cytidine triphosphate (R00571)
Adenosine triphosphate + Uridine triphosphate + L-Glutamine + Water <=> ADP + Phosphate + Cytidine triphosphate + L-Glutamate (R00573)
2 Adenosine triphosphate + L-Glutamine + Hydrogen carbonate + Water <=> 2 ADP + Phosphate + L-Glutamate + Carbamoylphosphate (R00575)
Adenosine triphosphate + L-Aspartic acid + L-Glutamine + Water <=> Adenosine monophosphate + Pyrophosphate + L-Asparagine + L-Glutamate (R00578)
Phosphoserine + Water <=> L-Serine + Phosphate (R00582)
L-Serine <=> 2-Aminoacrylic acid + Water (R00590)
Water + Pyridoxal 5'-phosphate => Phosphate + Pyridoxal (PMID 21988831)
Methanol + Hydrogen peroxide <=> Formaldehyde + 2 Water (R00602)
alpha-Ketoglutarate + Thiamine pyrophosphate <=> 3-carboxy-1-hydroxypropylthiamine diphosphate + Carbon dioxide (R00621)
Primary alcohol + NAD <=> Aldehyde + NADH + Hydrogen ion (R00623)
S-Adenosylmethionine + L-Homocysteine <=> S-Adenosylhomocysteine + L-Methionine (R00650)
Uridine triphosphate + Water <=> Uridine 5'-monophosphate + Pyrophosphate (R00662)
N-Acetylornithine + Water <=> Acetic acid + Ornithine (R00669)
Ornithine <=> Putrescine + Carbon dioxide (R00670)
L-Tryptophan + Water <=> Indole + Pyruvic acid + Ammonia (R00673; PMID 22102590)
L-Serine + Indole <=> L-Tryptophan + Water (R00674)
L-Arogenate <=> L-Phenylalanine + Water + Carbon dioxide (R00691)
L-Phenylalanine + Oxygen <=> 2-Phenylacetamide + Carbon dioxide (R00698)
L-D-1-Pyrroline-5-carboxylic acid + NAD + 2 Water <=> L-Glutamate + NADH + Hydrogen ion (R00707)
L-D-1-Pyrroline-5-carboxylic acid + NADP + 2 Water <=> L-Glutamate + NADPH + Hydrogen ion (R00708)
Succinic acid semialdehyde + NAD + Water <=> Succinic acid + NADH + Hydrogen ion (R00713)
Succinic acid semialdehyde + NADP + Water <=> Succinic acid + NADPH + Hydrogen ion (R00714)
Adenosine triphosphate + Uridine 5'-diphosphate <=> ADP + Uridine triphosphate (R00156; PMID 21988831)
Inosine triphosphate + Water <=> Inosinic acid + Pyrophosphate (R00720)
Adenosine triphosphate + IDP <=> ADP + Inosine triphosphate (R00722)
Adenosine triphosphate + Acetyl-CoA + Hydrogen carbonate <=> ADP + Phosphate + Malonyl-CoA (R00742)
Acetaldehyde + Pyruvic acid <=> 4-Hydroxy-2-oxopentanoate (R00750)
Glucosamine 6-phosphate + Water <=> Fructose 6-phosphate + Ammonia (R00765)
L-Cysteine + Water <=> Hydrogen sulfide + Pyruvic acid + Ammonia (R00782)
Ammonium hydroxide + 3 NAD + Water + Ammonia <=> Nitrite + 3 NADH + 3 Hydrogen ion (R00787)
Ammonium hydroxide + 3 NADP + Water <=> Nitrite + 3 NADPH + 3 Hydrogen ion (R00789)
Nitrite + Acceptor + Water <=> Nitrate + Reduced acceptor (R00798)
Sucrose + Water <=> D-Fructose + D-Glucose (R00801)
Sucrose + Water <=> beta-D-Fructose + alpha-D-Glucose (R00802)
Sucrose + Phosphate <=> D-Fructose + Glucose 1-phosphate (R00803)
Sugar phosphate + Water <=> Sugar + Phosphate (R00804)
Succinyl-CoA + Acetyl-CoA <=> Coenzyme A + 3-Oxoadipyl-CoA (R00829)
Adenosine triphosphate + Guanosine diphosphate <=> ADP + Guanosine triphosphate (R00330; PMID 21988831)
Succinyl-CoA + L-Arginine <=> Coenzyme A + N2-Succinyl-L-arginine (R00832)
(R)-Methylmalonyl-CoA <=> Succinyl-CoA (R00833)
Water + Trehalose 6-phosphate <=> D-Glucose + D-Hexose 6-phosphate (R06113)
Glycerol 3-phosphate + NAD <=> Dihydroxyacetone phosphate + NADH + Hydrogen ion (R00842)
Adenosine triphosphate + Glycerol <=> ADP + Glycerol 3-phosphate (R00847)
Glycerol 3-phosphate + FAD <=> Dihydroxyacetone phosphate + FADH2 (R00848)
Glycerol 3-phosphate + Acyl-CoA <=> 1-Acyl-sn-glycerol 3-phosphate + Coenzyme A (R00851)
Hydrogen sulfide + 3 NADP + 3 Water <=> Sulfite + 3 NADPH + 3 Hydrogen ion (R00858)
Adenosine triphosphate + D-Fructose <=> ADP + beta-D-Fructose 6-phosphate (R00867)
beta-D-Fructose 2-phosphate + Water <=> D-Fructose + Phosphate (R00872)
Guanosine triphosphate + D-Mannose 1-phosphate <=> Pyrophosphate + Guanosine diphosphate mannose (R00885)
Adenosine triphosphate + L-Glutamate + L-Cysteine <=> ADP + Phosphate + gamma-Glutamylcysteine (R00894)
L-Cysteine + alpha-Ketoglutarate <=> 3-Mercaptopyruvic acid + DL-Glutamic acid (R00896)
O-Acetylserine + Hydrogen sulfide <=> L-Cysteine + Acetic acid (R00897)
Cysteinylglycine + Water <=> L-Cysteine + Glycine (R00899)
beta-Alanine + alpha-Ketoglutarate <=> Malonic semialdehyde + L-Glutamate (R00908)